Organism: Homo sapiens
Assembly: Heterodimer

Components:
RAMP2 (Receptor activity-modifying protein 2, UniProt O60895), 1 copy
CALCR (Calcitonin receptor, UniProt P30988), 1 copy

Ligands: Amylin (Amy, P10997-PRO_0000004106)
Disease: Type 2 diabetes [MONDO:0005148]: A subclass of Diabetes mellitus that is not insulin-responsive or dependent (NIDDM). It is characterized initially by insulin resistance and hyperinsulinemia; and eventually by glucose intolerance; hyperglycemia; and overt diabetes. Type II diabetes mellitus is no longer considered a disease exclusively found in adults. Patients seldom develop ketosis but often exhibit obesity.; Implicated in postmenopausal osteoporosis [EFO:0003854]: Metabolic disorder associated with fractures of the femoral neck, vertebrae, and distal forearm. It occurs commonly in women within 15-20 years after menopause, and is caused by factors associated with menopause including estrogen deficiency.
Reactome: R-HSA-420186
ChEMBL targets: CHEMBL2364173
Evidence: biological system reconstruction evidence based on inference from background scientific knowledge used in manual assertion (ECO:0005547)

Complex: Amylin receptor 2 complex
Complex Portal accession: CPX-3186
Also called: Amylin receptor AMY2, CALCR/RAMP2; AMY2 complex

A transmembrane, G-protein-coupled signalling receptor complex that serves as receptor for the amylin polypeptides (Amy). Amylin is produced in beta-islet cells of the pancreas. It is implicated in selective inhibition of insulin-stimulated glucose utilization and glycogen deposition in muscle, gastric emptying, gastric acid secretion, postprandial glucagon secretion and food intake and aids weight loss. CALCR only acts as amylin receptor when bound by RAMP proteins. In the absence of RAMP proteins, CALCR functions as calcitonin receptor. Unlike the calcitonin receptor-like receptors (CPX-2189, CPX-2191, CPX-3148), the calcitonin receptor can migrate to the plasma membrane without guidance from RAMP proteins.

Gene Ontology: amylin receptor complex 2 (GO:0150057); adenylate cyclase-activating G-protein coupled receptor signaling pathway (GO:0007189); amylin binding (GO:0097645); amylin receptor 2 signaling pathway (GO:0150060); amylin receptor activity (GO:0097643)